Organism: Homo sapiens
Category: Drug Action

Compounds and other labels in the diagram
Alfuzosin

Pathway: Alfuzosin Drug Metabolism Action Pathway (PW144472)